1-iodo-3-aminomethyl-5,6,7,8-tetrahydro-2-naphthol
Rattus norvegicus, Comparative Toxicogenomics Database, MeSH C035374

Effects on cell and tissue processes:
- 1-iodo-3-aminomethyl-5,6,7,8-tetrahydro-2-naphthol results in increased glomerular filtration, in Kidney (PMID 1621809)
- 1-iodo-3-aminomethyl-5,6,7,8-tetrahydro-2-naphthol results in increased renal sodium excretion, in Kidney (PMID 1621809)
- Indomethacin inhibits the reaction [1-iodo-3-aminomethyl-5,6,7,8-tetrahydro-2-naphthol results in increased renal sodium excretion], in Kidney (PMID 1621809)
